Chorismate biosynthesis in Geobacter metallireducens (strain ATCC 53774 / DSM 7210 / GS-15)

Class: Metabolic intermediate biosynthesis

Sub-pathway: chorismate from D-erythrose 4-phosphate and phosphoenolpyruvate
Step 2 of 7: 3-dehydroquinate synthase, gene aroB (Gmet_0978), UniProt Q39X04, EC 4.2.3.4
  7-phospho-2-dehydro-3-deoxy-D-arabino-heptonate = 3-dehydroquinate + phosphate [RHEA:21968]
  Cofactors: Co(2+), Zn(2+), NAD(+)
  Location: Cytoplasm
  Evidence for the pathway: by sequence model
Step 3 of 7: 3-dehydroquinate dehydratase, gene aroQ (Gmet_0981), UniProt Q39X01, EC 4.2.1.10
  3-dehydroquinate = 3-dehydroshikimate + H2O [RHEA:21096]
  Evidence for the pathway: by sequence model
Step 4 of 7: Shikimate dehydrogenase (NADP(+)), gene aroE (Gmet_1392), UniProt Q39VU8, EC 1.1.1.25
  shikimate + NADP(+) = 3-dehydroshikimate + NADPH + H(+) [RHEA:17737]
  Evidence for the pathway: by sequence model
Step 5 of 7: Shikimate kinase, gene aroK (Gmet_0977), UniProt Q39X05, EC 2.7.1.71
  shikimate + ATP = 3-phosphoshikimate + ADP + H(+) [RHEA:13121]
  Cofactors: Mg(2+)
  Location: Cytoplasm
  Evidence for the pathway: by sequence model
Step 6 of 7: 3-phosphoshikimate 1-carboxyvinyltransferase, gene aroA (Gmet_0864), UniProt Q39XB8, EC 2.5.1.19
  3-phosphoshikimate + phosphoenolpyruvate => 5-O-(1-carboxyvinyl)-3-phosphoshikimate + phosphate [RHEA:21256]
  Location: Cytoplasm
  Evidence for the pathway: by sequence model
Step 7 of 7: Chorismate synthase, gene aroC (Gmet_0976), UniProt Q39X06, EC 4.2.3.5
  5-O-(1-carboxyvinyl)-3-phosphoshikimate = chorismate + phosphate [RHEA:21020]
  Cofactors: FMNH2
  Function: Catalyzes the anti-1,4-elimination of the C-3 phosphate and the C-6 proR hydrogen from 5-enolpyruvylshikimate-3-phosphate (EPSP) to yield chorismate, which is the branch point compound that serves as the starting substrate for the three terminal pathways of aromatic amino acid biosynthesis. This reaction introduces a second double bond into the aromatic ring system.
  Evidence for the pathway: by sequence model
